Organism: Buchnera aphidicola subsp. Uroleucon rurale

Sub-pathway: L-valine from pyruvate
Step 2 of 4: Ketol-acid reductoisomerase (NADP(+)), gene ilvC, UniProt Q9AQ98, EC 1.1.1.86
  (2R)-2,3-dihydroxy-3-methylbutanoate + NADP(+) = (2S)-2-acetolactate + NADPH + H(+) [RHEA:22068]
  (2R,3R)-2,3-dihydroxy-3-methylpentanoate + NADP(+) = (S)-2-ethyl-2-hydroxy-3-oxobutanoate + NADPH + H(+) [RHEA:13493]
  Cofactors: Mg(2+)
  Evidence for the pathway: by similarity

Pathway: L-valine biosynthesis (amino-acid biosynthesis) in Buchnera aphidicola subsp. Uroleucon rurale.
